# NUS1, Nus1p (Saccharomyces cerevisiae S288c)

Lipid-related gene in the LIPID MAPS Proteome Database (LMP006870). Gene ID 851334. UniProt Q12063.

Synonyms: -
Alternate names: Nus1p
EC Number: 2.5.1.87
Catalytic Activity: (2E,6E)-farnesyl diphosphate + n isopentenyl diphosphate = n diphosphate + ditrans,polycis-polyprenyl diphosphate (n = 10-55). {ECO:0000269 PubMed:25066056}.
Function: With SRT1 or RER2, forms the dehydrodolichyl diphosphate syntase (DDS) complex, an essential component of the dolichol monophosphate (Dol-P) biosynthetic machinery. Adds multiple copies of isopentenyl pyrophosphate (IPP) to farnesyl pyrophosphate (FPP) to produce dehydrodolichyl diphosphate (Dedol-PP), a precusrosor of dolichol which is utilized as a sugar carrier in protein glycosylation in the endoplasmic reticulum (ER). {ECO:0000269 PubMed:25066056}.
Pathway: Protein modification; protein glycosylation. {ECO:0000305}.
Similarity: Belongs to the UPP synthase family. {ECO:0000305}.
Subcellular Location: Endoplasmic reticulum membrane {ECO:0000305}; Single-pass membrane protein {ECO:0000305}. Lipid droplet {ECO:0000269 PubMed:10515935, ECO:0000269 PubMed:11086160, ECO:0000269 PubMed:14562095, ECO:0000269 PubMed:14690591}. Nucleus membrane {ECO:0000305}; Single-pass membrane protein {ECO:0000305}.
Subunit: Forms an active dehydrodolichyl diphosphate syntase complex with either SRT1 or RER2. {ECO:0000303 PubMed:25066056}.
GO function: di-trans,poly-cis-decaprenylcistransferase activity (IEA)
GO process: protein glycosylation (IMP)
GO component: endoplasmic reticulum (IDA); integral component of membrane (IEA); lipid particle (IDA); nucleus (IEA)
Domains: Decaprenyl diphosphate synthase-like